Target: RAD51B
Organism: Homo sapiens
Identifier: O15315
Protein name: DNA repair protein RAD51 homolog 2

Regulation collected from pathway and interaction resources:
- MYC (Myc proto-oncogene protein) inhibits RAD51B [SPIKE; PMID 17093053]
- FOXA1 (Hepatocyte nuclear factor 3-alpha) regulates transcription of RAD51B [PAZAR, ReMap, DoRothEA confidence B; PMID 21572391]
- FOXP3 (Forkhead box protein P3) regulates transcription of RAD51B [HTRIdb; PMID 20554955]
- GTF3A (Transcription factor IIIA) induces transcription of RAD51B [TRRUST, DoRothEA confidence D; PMID 9878257]
- HIF1A (Hypoxia-inducible factor 1-alpha) regulates transcription of RAD51B [PAZAR, ReMap, DoRothEA confidence B; PMID 21447827]
- STAT1 (Signal transducer and activator of transcription 1-alpha/beta) regulates transcription of RAD51B [PAZAR, ReMap, DoRothEA confidence B; PMID 17558387]
- TFAP2A (Transcription factor AP-2-alpha) induces transcription of RAD51B [ExTRI, ReMap, RegNetwork, TRED, DoRothEA confidence B; PMID 9878257]
- TP53 (Cellular tumor antigen p53) induces transcription of RAD51B [GEREDB, PAZAR, RegNetwork, TRED, TRRUST, DoRothEA confidence A; PMID 9878257]
- Small molecules without a cited paper, each acts on RAD51B: 23725625, 5394, 9931954 [CancerDrugsDB]
- Binding partners, no direction known: H1-0 [HPRD, Lit-BM-17, SPIKE; PMID 4595808, 14595808, 16189514]; H2BC4 [HPRD, SPIKE; PMID 14595808]; H3C3 [HPRD, SPIKE; PMID 14595808]; H4C6 [HPRD, SPIKE; PMID 14595808]; RAD51C [BioGRID, HINT, HPRD, IntAct, Lit-BM-17, SPIKE; PMID 11751636, 11744692, 11751635, 11842113, 12427746, 14595808, 14704354, 15115758, 15126333, 24141787, 28864920, 30836272, 33961781, 34591612, 37344587, 37344589, 9469824]; RAD51D [HINT, HPRD, IntAct; PMID 11751635, 11842113, 33961781, 34591612, 37344587, 37344589, 11744692, 11751636]

Intercellular roles and location: intracellular